E2F2 (E2F transcription factor 2)
Homo sapiens, HTRIdb

Content: experimentally verified transcription factor binding to human genes, grouped by technique and paper

Chromatin Immunoprecipitation, PMID 12438307 (1):
- MYCN (MYCN proto-oncogene, bHLH transcription factor)

Chromatin Immunoprecipitation, PMID 15735762 (1):
- MT1G (metallothionein 1G)

Chromatin Immunoprecipitation, PMID 17106239 (1):
- BRCA1 (BRCA1 DNA repair associated)

Electrophoretic Mobility Shift Assay, PMID 16512785 (1):
MAP3K5
